MNXR131792: cystathionine gamma-lyase

Reaction: cysteamine + pyruvate + NH4(+) = S-(2-aminoethyl)-L-cysteine + H2O
Mass and charge balanced.
EC numbers: 4.4.1.1 (cystathionine gamma-lyase)

The same reaction in each source database:
- SABIO-RK 13152: H2O + S-(2-Aminoethyl)-L-cysteine = Pyruvate + NH3 + Cysteamine
